One lipid class (a kind of Dihexosyl ceramide), from SwissLipids.
SMILES: CCCCCCCCCCCCCCCCC[C@@H](O)[C@H](CO[C@@H]1O[C@H](CO)[C@@H](O[C@@H]2O[C@H](CO)[C@H](O)[C@H](O)[C@H]2O)[C@H](O)[C@H]1O)NC([*])=O

This is Lactosyl ceramide (d20:0).